EC 3.5.4.3: guanine deaminase (BRENDA) (part 1 of 3)
Reaction: guanine + H2O = xanthine + NH3
Class: Hydrolases > Acting on carbon-nitrogen bonds, other than peptide bonds > In cyclic amidines
Synonyms: More, guanase, guanine aminase, GAH, GUA, human guanine deaminase, E. coli guanine deaminase, GDEase, Guanine aminohydrolase, p51-nedasin, GUD1, GDA, cypin, cytosolic PSD-95 interactor, guanine deaminase, guaD, Agdap, NE0047, KLLAOD9492, YgfP
BRENDA pathways: purine metabolism; pyrimidine metabolism
KEGG pathways: Microbial metabolism in diverse environments; Purine metabolism; Pyrimidine metabolism
MetaCyc pathways: drosopterin and aurodrosopterin biosynthesis; guanosine nucleotides degradation II; guanosine nucleotides degradation III; melamine degradation; purine nucleobases degradation I (anaerobic); purine nucleobases degradation II (anaerobic); pyrimidine nucleobases salvage II; pyrimidine ribonucleosides salvage III

Negishi, O.; Ozawa, T.; Imagawa, H. Guanosine deaminase and guanine deaminase from tea leaves (1994), Biosci. Biotechnol. Biochem., 58, 1277-1281.
Organisms: Camellia sinensis, Clostridium sp., Nicotiana tabacum, Rattus norvegicus
Protein: tea, L. O.Kuntze cv. Yabukita [Camellia sinensis]; C. acidiurici [Clostridium sp.]; rat [Rattus norvegicus]
Natural substrates and products: guanine + H2O -> xanthine + NH3 [Rattus norvegicus, Nicotiana tabacum, Camellia sinensis, Clostridium sp.]
Substrates and products: adenine + H2O -> allopurinol + NH3 [Camellia sinensis]; cytidine + H2O -> uridine + NH3 [Camellia sinensis]; cytosine + H2O -> 6-hydroxy-1H-pyrimidin-2-one + NH3 [Camellia sinensis]
Metals and ions: Al3+ (1 mM AlCl3, relative activity 102%) [Camellia sinensis]; Ca2+ [Rattus norvegicus]; Ca2+ (1 mM CaCl2, relative activity 101%) [Camellia sinensis]; Mg2+ [Rattus norvegicus]; Mg2+ (1 mM MgCl2, relative activity 102%) [Camellia sinensis]
Activators (+): EDTA (1 mM, relative activity 104%) [Camellia sinensis]; ICH2COOH (1mM, relative activity 103%) [Camellia sinensis]; NaF (1 mM, relative activity 102%) [Camellia sinensis]
Inhibitors (-): Cd(CH3COO)2 (relative activity 7.4%) [Camellia sinensis]; CuSO4 (relative activity 25.8%) [Camellia sinensis]; PCMB (relative activity 34.7%) [Camellia sinensis]; Zn2+ (1 mM ZnSO4, complete inhibition) [Camellia sinensis]; Zn2+ [Rattus norvegicus]
KM: 0.0417 mM for guanine [Camellia sinensis]
Specific activity: 48.8 µmol/min/mg [Camellia sinensis]
Source tissue: brain [Rattus norvegicus]; leaf [Nicotiana tabacum, Camellia sinensis]; liver [Rattus norvegicus]
Molecular weight: 54000 Da (gel filtration) [Camellia sinensis]
pH optimum: 7-7.5 (double peaks of optimum activity, second optimum at pH 8.5) [Rattus norvegicus, Camellia sinensis]; 8.5 (double peaks of optimum activity, second optimum between pH 7 and pH 7.5) [Rattus norvegicus, Camellia sinensis]
Temperature optimum: 40 °C [Camellia sinensis]
pH stability: 4-9 [Camellia sinensis]
Thermal stability: 50 °C [Rattus norvegicus]; 50 °C (activity rapidly decreases above) [Camellia sinensis]
Storage: -20°C stable for 2 weeks with only a few percent loss [Camellia sinensis]; 4°C stable for 2 weeks with only a few percent loss [Camellia sinensis]

Kimm, S.W.; Park, J.B.; Kim, H.L. The physicochemical properties of guanine aminohydrolase purified from human liver (1987), Korean J. Biochem., 19, 39-46.
Organisms: Homo sapiens, Oryctolagus cuniculus, Rattus norvegicus, Sus sp.
Protein: human [Homo sapiens]; rabbit [Oryctolagus cuniculus]; rat [Rattus norvegicus]; pig [Sus sp.]
Natural substrates and products: guanine + H2O -> xanthine + NH3 [Homo sapiens, Rattus norvegicus, Oryctolagus cuniculus, Sus sp.]
Inhibitors (-): 5-aminoimidazole-4-carboxamide (AICA, competitive inhibition) [Homo sapiens, Oryctolagus cuniculus, Rattus norvegicus]; F- (inhibition decreases as pH increases, 50% activity was inhibited at pH 7.5, most of activity lost at pH 6.5) [Homo sapiens, Oryctolagus cuniculus]; hypoxanthine [Homo sapiens]; Inosine [Homo sapiens]; p-hydroxymercuribenzoate [Homo sapiens, Oryctolagus cuniculus, Rattus norvegicus]; Rose bengal (photo-oxidation, 0.00025% at acidic pH) [Homo sapiens, Oryctolagus cuniculus]
KM: 0.0074 mM for guanine [Homo sapiens]
Specific activity: 22.1 µmol/min/mg [Homo sapiens]
Source tissue: brain [Homo sapiens, Rattus norvegicus, Oryctolagus cuniculus, Sus sp.]; liver [Homo sapiens, Rattus norvegicus, Oryctolagus cuniculus]; lung [Homo sapiens, Rattus norvegicus]
Subunits: dimer [Rattus norvegicus]; dimer (2 * 55000, can be converted into monomeric form by addition of sulfhydryl groups) [Homo sapiens, Oryctolagus cuniculus, Sus sp.]; monomer [Oryctolagus cuniculus]; monomer (liver enzyme) [Rattus norvegicus]
Molecular weight: 55000 Da (SDS-PAGE) [Homo sapiens]; 55000 Da (liver, single polypeptide chain, gel filtration) [Rattus norvegicus, Oryctolagus cuniculus]; 55000 Da (2 * 55000, can be converted into monomeric form by addition of sulfhydryl groups) [Sus sp.]; 110000 Da (liver, gel filtration) [Homo sapiens, Oryctolagus cuniculus]; 110000 Da (lung) [Rattus norvegicus]; 110000 Da (brain, gel filtration) [Sus sp.]
pH optimum: 7.5-9.5 [Homo sapiens, Rattus norvegicus, Oryctolagus cuniculus]; 9 [Homo sapiens, Sus sp.]
pH range: 5-10.5 [Homo sapiens]
Names used: GAH [Homo sapiens]

Kimm, S.W.; Park, J.B.; Lee, I.S. Purification and characterization of guanine aminohydrolase from human liver (1985), Korean J. Biochem., 17, 139-148.
Organisms: Homo sapiens, Oryctolagus cuniculus, Rattus norvegicus
Protein: human [Homo sapiens]; rabbit [Oryctolagus cuniculus]; rat [Rattus norvegicus]
Natural substrates and products: guanine + H2O => xanthine + NH3 [Homo sapiens, Rattus norvegicus, Oryctolagus cuniculus]
Substrates and products: 8-azaguanine + H2O -> 8-azaxanthine + NH3 [Rattus norvegicus, Oryctolagus cuniculus]; 8-azaguanine + H2O -> 8-azaxanthine + NH3 (high substrate specificity, only 60% of the reaction rate with the natural substrate guanine) [Homo sapiens]; adenine + H2O -> allopurinol + NH3 [Homo sapiens]; adenosine + H2O -> inosine + NH3 [Homo sapiens]; AMP + H2O -> IMP + NH3 [Homo sapiens]; GMP + H2O -> XMP + NH3 [Homo sapiens]; guanosine + H2O -> xanthosine + NH3 [Homo sapiens]
Inhibitors (-): 5-aminoimidazole-4-carboxamide (29% inhibition) [Homo sapiens]; 5-aminoimidazole-4-carboxamide [Oryctolagus cuniculus, Rattus norvegicus]; adenine [Homo sapiens]; adenosine [Homo sapiens]; hypoxanthine (slight inhibition of 8%) [Homo sapiens]; Inosine (slight inhibition of 5%) [Homo sapiens]; p-hydroxymercuribenzoate (noncompetitive inhibitor, 0.1 mM, 37°C, rapid inactivation) [Homo sapiens]; p-hydroxymercuribenzoate [Oryctolagus cuniculus, Rattus norvegicus]; xanthine [Homo sapiens]; Xanthosine [Homo sapiens]
KM: 0.0074 mM for guanine (at pH 8) [Homo sapiens]
Specific activity: 8.61 µmol/min/mg [Homo sapiens]
Localisation: cytosol [Homo sapiens]
Source tissue: liver [Homo sapiens, Rattus norvegicus, Oryctolagus cuniculus]
Subunits: dimer [Homo sapiens, Oryctolagus cuniculus]; dimer (2 * 55000, 2 or 3 isoenzymes, polymeric nature, enzyme exists as monomer, dimer or tetramer) [Rattus norvegicus]
Molecular weight: 55000 Da [Homo sapiens]; 55000 Da (liver, single polypeptide chain, gel filtration) [Rattus norvegicus, Oryctolagus cuniculus]; 100000 Da [Oryctolagus cuniculus]; 100000 Da (gel filtration) [Homo sapiens]; 110000 Da [Rattus norvegicus]; 110000 Da (liver, gel filtration) [Homo sapiens, Oryctolagus cuniculus]; 220000 Da (gel filtration without mercaptoethanol) [Homo sapiens]
pH optimum: 6.8 [Oryctolagus cuniculus]; 7.5-9.5 [Rattus norvegicus, Oryctolagus cuniculus]; 7.5-9.5 (beyond pH 9.5 activity decreases abruptly) [Homo sapiens]; 8 [Homo sapiens, Rattus norvegicus, Oryctolagus cuniculus]; 8.5 [Rattus norvegicus, Oryctolagus cuniculus]; 8.6 [Oryctolagus cuniculus]; 9 [Homo sapiens]
Thermal stability: 60 °C (50% activity lost during 30 min incubation, after 60 min 40% activity remains) [Homo sapiens]; 60 °C (30 min incubation, liver enzyme completely inactivated) [Rattus norvegicus, Oryctolagus cuniculus]; 65 °C (activity completely lost after 30 min incubation) [Homo sapiens]

Gupta, N.K.; Glantz, M.D. Isolation and characterization of human liver guanine deaminase (1985), Arch. Biochem. Biophys., 236, 266-276.
Organisms: Bos taurus, Homo sapiens, Oryctolagus cuniculus, Rattus norvegicus, Sus sp.
Protein: cow [Bos taurus]; human [Homo sapiens]; rabbit [Oryctolagus cuniculus]; rat [Rattus norvegicus]; pig [Sus sp.]
Natural substrates and products: guanine + H2O -> xanthine + NH3 [Homo sapiens, Rattus norvegicus, Bos taurus, Oryctolagus cuniculus, Sus sp.]
Substrates and products: 6-thioguanine + H2O -> 6-thioxanthine + NH3 [Oryctolagus cuniculus, Sus sp.]; 8-azaguanine + H2O -> 8-azaxanthine + NH3 [Homo sapiens, Rattus norvegicus, Oryctolagus cuniculus, Sus sp.]
Inhibitors (-): 5-aminoimidazole-4-carboxamide [Homo sapiens, Oryctolagus cuniculus, Rattus norvegicus]; 5-aminoimidazole-4-carboxamide ribonucleoside [Oryctolagus cuniculus, Rattus norvegicus]; iodoacetamide (2 mM mildly inhibitory) [Oryctolagus cuniculus]; iodoacetic acid (0.1 mM 7% loss in the activity, 1 mM 29% loss in the activity after 30 min incubation) [Homo sapiens]; iodoacetic acid [Oryctolagus cuniculus]; p-hydroxymercuribenzoate (0.0001 M 91% loss of activity after 30 min incubation) [Homo sapiens]; p-hydroxymercuribenzoate [Oryctolagus cuniculus, Rattus norvegicus]; tetrahydrofolic acid [Oryctolagus cuniculus]
KM: 0.0038 mM for guanine [Oryctolagus cuniculus]; 0.0042 mM for guanine [Bos taurus]; 0.0056 mM for guanine [Homo sapiens, Oryctolagus cuniculus]; 0.011 mM for guanine [Sus sp.]; 0.0125 mM for guanine (at pH 7) [Oryctolagus cuniculus]; 0.0153 mM for guanine (at pH 6) [Homo sapiens]; 0.0156 mM for guanine (at pH 8.0) [Homo sapiens]; 0.0166 mM for guanine (at pH 7.0) [Homo sapiens]; 0.0178 mM for guanine (at pH 7.5) [Homo sapiens]; 0.0182 mM for guanine [Oryctolagus cuniculus]; 0.0182 mM for guanine (at pH 6) [Homo sapiens]; 0.02 mM for guanine (at pH 6.5) [Homo sapiens]; 0.0313 mM for guanine (at pH 5.5) [Homo sapiens]; 0.037 mM for guanine (at pH 9.0) [Homo sapiens]; 0.0417 mM for guanine (at pH 8.5) [Homo sapiens]; 0.105 mM for guanine [Oryctolagus cuniculus]; 0.17 mM for guanine [Rattus norvegicus]; 0.2 mM for 8-Azaguanine (at pH 6) [Homo sapiens]; 0.23 mM for 8-Azaguanine [Oryctolagus cuniculus]; 0.33 mM for 8-Azaguanine [Sus sp.]; 0.333 mM for 8-Azaguanine (at pH 6) [Oryctolagus cuniculus]; 0.67 mM for 8-Azaguanine [Rattus norvegicus]
Specific activity: 21.5 µmol/min/mg [Homo sapiens]
Source tissue: liver [Homo sapiens, Rattus norvegicus, Bos taurus, Oryctolagus cuniculus]
Subunits: dimer (2 * 50000, SDS-PAGE) [Homo sapiens, Oryctolagus cuniculus, Sus sp.]; dimer (2 * 59000, SDS-PAGE) [Homo sapiens]; dimer (2 * 55000, can be converted into monomeric form by addition of sulfhydryl groups) [Homo sapiens, Oryctolagus cuniculus, Sus sp.]; dimer (2 * 52000, brain and liver enzymes, SDS-PAGE) [Rattus norvegicus, Bos taurus, Oryctolagus cuniculus]
Molecular weight: 50000 Da (2 * 50000, SDS-PAGE) [Homo sapiens, Oryctolagus cuniculus, Sus sp.]; 52000 Da (2 * 52000, brain and liver enzymes, SDS-PAGE) [Rattus norvegicus, Bos taurus, Oryctolagus cuniculus]; 55000 Da [Homo sapiens]; 55000 Da (liver, single polypeptide chain, gel filtration) [Rattus norvegicus, Oryctolagus cuniculus]; 55000 Da (2 * 55000, can be converted into monomeric form by addition of sulfhydryl groups) [Sus sp.]; 59000 Da [Oryctolagus cuniculus]; 59000 Da (2 * 59000, SDS-PAGE) [Homo sapiens]; 95000 Da [Bos taurus]; 100000 Da [Homo sapiens]; 100000 Da (2 forms of liver enzyme) [Oryctolagus cuniculus]; 105000 Da [Rattus norvegicus, Bos taurus]; 110000 Da [Rattus norvegicus, Sus sp.]; 110000 Da (liver, gel filtration) [Homo sapiens, Oryctolagus cuniculus]; 120000 Da (gel filtration) [Homo sapiens]; 170000 Da (2 forms of liver enzyme) [Oryctolagus cuniculus]; 200000 Da [Homo sapiens]; 207000 Da (2 forms of liver enzyme) [Oryctolagus cuniculus]; 525000 Da (2 forms of liver enzyme) [Oryctolagus cuniculus]
pH optimum: 5.9 (liver enzyme) [Oryctolagus cuniculus]; 6 (8-azaguanine as substrate) [Homo sapiens, Oryctolagus cuniculus]; 6.8 [Oryctolagus cuniculus]; 8 [Homo sapiens, Rattus norvegicus, Oryctolagus cuniculus]
pH range: 5.5-9 [Homo sapiens]
Thermal stability: 40 °C [Oryctolagus cuniculus]; 40 °C (stable up to) [Homo sapiens]; 45 °C (relatively stable, incubation for 5 min, 3% loss in activity, 17% after 30 min) [Homo sapiens]; 55 °C [Oryctolagus cuniculus]; 55 °C (becomes labile at, loses 21% of activity after 5 min incubation, 49% after 30 min) [Homo sapiens]; 65 °C (activity completely lost after 30 min incubation) [Homo sapiens]

Pugh, M.E.; Bieber, A.L. Studies of rabbit brain, intestine and liver guanine aminohydrolase (1984), Comp. Biochem. Physiol. B, 77, 619-627.
Organisms: Bos taurus, Cavia porcellus, Homo sapiens, Oryctolagus cuniculus, Ovis ammon, Sus sp.
Protein: cow [Bos taurus]; guinea pig [Cavia porcellus]; human [Homo sapiens]; rabbit [Oryctolagus cuniculus]; sheep [Ovis ammon]; pig [Sus sp.]
Natural substrates and products: guanine + H2O -> xanthine + NH3 [Cavia porcellus, Homo sapiens, Bos taurus, Oryctolagus cuniculus, Ovis ammon, Sus sp.]
Inhibitors (-): 5-aminoimidazole-4-carboxamide [Homo sapiens, Oryctolagus cuniculus]; F- [Homo sapiens, Oryctolagus cuniculus]
KM: 0.00296 mM for guanine (brain enzyme at pH 5.5) [Oryctolagus cuniculus]; 0.0033 mM for guanine (liver enzyme at pH 9.0) [Oryctolagus cuniculus]; 0.0035 mM for guanine (brain enzyme at pH 9.0) [Oryctolagus cuniculus]; 0.0036 mM for guanine (intestine enzyme at pH 9.0) [Oryctolagus cuniculus]; 0.0038 mM for guanine (at pH 7 , intestine enzyme at pH 5.5) [Oryctolagus cuniculus]; 0.00451 mM for guanine (intestine enzyme at pH 5.5) [Oryctolagus cuniculus]; 0.00476 mM for guanine (liver enzyme at pH 5.1) [Oryctolagus cuniculus]; 0.00478 mM for guanine (intestine enzyme at pH 5.1) [Oryctolagus cuniculus]; 0.00481 mM for guanine (brain enzyme at pH 5.1, liver enzyme at pH 7.0) [Oryctolagus cuniculus]; 0.00509 mM for guanine (intestine enzyme at pH 7.0) [Oryctolagus cuniculus]; 0.00518 mM for guanine (liver enzyme at pH 8.5) [Oryctolagus cuniculus]; 0.00527 mM for guanine (liver enzyme at pH 6.0) [Oryctolagus cuniculus]; 0.00546 mM for guanine (brain enzyme at pH 8.5) [Oryctolagus cuniculus]; 0.0056 mM for guanine [Homo sapiens]; 0.0056 mM for guanine (at pH 8) [Oryctolagus cuniculus]; 0.0058 mM for guanine (liver enzyme at pH 8.0) [Oryctolagus cuniculus]; 0.00586 mM for guanine (brain enzyme at pH 6.0) [Oryctolagus cuniculus]; 0.0061 mM for guanine (brain and intestine enzymes at pH 8) [Oryctolagus cuniculus]; 0.00611 mM for guanine (brain and intestine enzymes at pH 8) [Oryctolagus cuniculus]; 0.0063 mM for guanine (brain enzyme at pH 7.0) [Oryctolagus cuniculus]; 0.00671 mM for guanine (intestine enzyme at pH 8.5) [Oryctolagus cuniculus]; 0.0068 mM for guanine (at pH 7.4) [Oryctolagus cuniculus]; 0.00707 mM for guanine (intestine enzyme at pH 7.5) [Oryctolagus cuniculus]; 0.00726 mM for guanine (brain enzyme at pH 7.5) [Oryctolagus cuniculus]; 0.0073 mM for guanine (intestine enzyme at pH 6.5) [Oryctolagus cuniculus]; 0.00736 mM for guanine (liver enzyme at pH 6.5) [Oryctolagus cuniculus]; 0.00747 mM for guanine (intestine enzyme at pH 6.0) [Oryctolagus cuniculus]; 0.00762 mM for guanine (liver enzyme at pH 7.5) [Oryctolagus cuniculus]; 0.00819 mM for guanine (brain enzyme at pH 6.5) [Oryctolagus cuniculus]; 0.0105 mM for guanine (at pH 8.2) [Oryctolagus cuniculus]; 0.0125 mM for guanine [Oryctolagus cuniculus]
Specific activity: 11.2 µmol/min/mg (intestine enzyme, purification at 0-4°C) [Oryctolagus cuniculus]; 16.8 µmol/min/mg (brain enzyme, purification at room temperature) [Oryctolagus cuniculus]; 17.2 µmol/min/mg (liver enzyme, purification at room temperature) [Oryctolagus cuniculus]; 19.3 µmol/min/mg (liver enzyme, purification at 0-4°C) [Oryctolagus cuniculus]; 22.4 µmol/min/mg (brain enzyme, purification at 0-4°C) [Oryctolagus cuniculus]; 25.4 µmol/min/mg (intestine enzyme, purification at room temperature) [Oryctolagus cuniculus]
Source tissue: brain [Cavia porcellus, Homo sapiens, Oryctolagus cuniculus, Sus sp.]; intestine [Oryctolagus cuniculus]; liver [Cavia porcellus, Homo sapiens, Bos taurus, Oryctolagus cuniculus]; pancreas [Homo sapiens, Oryctolagus cuniculus]; spleen [Homo sapiens, Oryctolagus cuniculus]
Subunits: dimer (2 * 50000, SDS-PAGE) [Homo sapiens, Oryctolagus cuniculus, Sus sp.]; dimer (2 * 59000, SDS-PAGE) [Homo sapiens]; dimer (2 * 48000, SDS-PAGE) [Bos taurus]; dimer (2 * 52000, brain and liver enzymes, SDS-PAGE) [Bos taurus, Oryctolagus cuniculus]; dimer (2 * 49500, SDS-PAGE) [Oryctolagus cuniculus]; monomer (1 * 56000) [Oryctolagus cuniculus]
Molecular weight: 48000 Da (2 * 48000, SDS-PAGE) [Bos taurus]; 49500 Da (2 * 49500, SDS-PAGE) [Oryctolagus cuniculus]; 50000 Da (2 * 50000, SDS-PAGE) [Homo sapiens, Oryctolagus cuniculus, Sus sp.]; 52000 Da (2 * 52000, brain and liver enzymes, SDS-PAGE) [Bos taurus, Oryctolagus cuniculus]; 56000 Da (liver enzyme, gel filtration) [Oryctolagus cuniculus]; 59000 Da (2 * 59000, SDS-PAGE) [Homo sapiens]; 92000 Da [Oryctolagus cuniculus]; 92200 Da (gel filtration, non denaturing PAGE) [Oryctolagus cuniculus]; 95000 Da [Bos taurus]; 95800 Da (liver enzyme, gel filtration) [Oryctolagus cuniculus]; 100000 Da [Homo sapiens, Oryctolagus cuniculus]; 105000 Da [Bos taurus]; 107800 Da (crosslinking) [Oryctolagus cuniculus]; 110000 Da [Sus sp.]; 110000 Da (liver, gel filtration) [Homo sapiens, Oryctolagus cuniculus]; 120000 Da [Homo sapiens]; 120000 Da (brain and liver enzymes) [Cavia porcellus]; 200000 Da (brain enzyme) [Homo sapiens]; 240000 Da (gel filtration without thiol present, enzyme aggregation) [Homo sapiens, Sus sp.]
pH optimum: 6.8 [Oryctolagus cuniculus]; 7.7 [Oryctolagus cuniculus]; 8 [Homo sapiens, Oryctolagus cuniculus]; 8-8.5 [Oryctolagus cuniculus]
pH range: 5-8.5 (activity relatively low at pH 5.1-5.5, increase in activity above pH 6.0 until pH 8.5, above pH 8.5 activity starts to drop off) [Oryctolagus cuniculus]
Storage: purified enzyme stabilized by storage in 30-40% glycerol [Oryctolagus cuniculus]
Application: medicine (enzyme has been implicated in cancer, liver disease, saturine gout, psoriasis and autoimmune disease, histochemical method for demonstration of guanase should be useful clinically, guanase activity increases significantly in lung and gastric cancer tissues or in patients with liver diseases like hepatitis, guanase is a biochemical indicator of rejection in liver transplant recipients, serum enzyme activity is the most sensitive indicator of liver disease, inhibition of guanase has beneficial implications in cancer chemotherapy, an inhibitor as chemotherapeutic agent selectively inhibit the growth of rapidly proliferating cancerous cells via depletion of the purine nucleotide pool) [Homo sapiens]

Kim, C.J.; Kimm, S.W. Enzymatic evidence for a mitochondrial inhibitor of guanine aminohydrolase in rat liver (1982), Korean J. Biochem., 14, 77-93.
Organisms: Clostridium sp., Homo sapiens, Mus musculus, Ophiodon elongatus, Rattus norvegicus, Rattus norvegicus Sprague Dawley
Protein: C. acidiurici [Clostridium sp.]; human [Homo sapiens]; mouse [Mus musculus]; lingcod [Ophiodon elongatus]; Sprague Dawley strain [Rattus norvegicus, Rattus norvegicus Sprague Dawley]
Natural substrates and products: guanine + H2O -> xanthine + NH3 [Mus musculus, Homo sapiens, Rattus norvegicus, Ophiodon elongatus, Clostridium sp., Rattus norvegicus Sprague Dawley]
Inhibitors (-): 5-aminoimidazole-4-carboxamide [Homo sapiens, Rattus norvegicus]; Ag+ (6.5% inhibition at 2 mM) [Rattus norvegicus]; Fe3+ [Rattus norvegicus]; Hg2+ (98.6% inhibition at 2 mM) [Rattus norvegicus]; Li+ [Rattus norvegicus]; natural inhibitor protein [Homo sapiens, Mus musculus]; natural inhibitor protein (heat labile proteinous mitochondrial inhibitor for liver and brain enzyme) [Rattus norvegicus]; Pb2+ (55.5% inhibition at 2 mM) [Rattus norvegicus]; Zn2+ [Rattus norvegicus]
Specific activity: 1.14 µmol/min/mg (purified liver enzyme) [Rattus norvegicus]; 1.36 µmol/min/mg (kidney enzyme) [Rattus norvegicus]; 9.9 µmol/min/mg (liver enzyme, isoenzyme A) [Rattus norvegicus]; 13.2 µmol/min/mg (brain enzyme) [Rattus norvegicus]; 23.5 µmol/min/mg (lung enzyme) [Rattus norvegicus]
Source tissue: brain [Mus musculus, Homo sapiens, Rattus norvegicus]; kidney [Homo sapiens, Rattus norvegicus]; liver [Mus musculus, Homo sapiens, Rattus norvegicus]; lung [Homo sapiens, Rattus norvegicus]; muscle [Homo sapiens, Ophiodon elongatus]
Subunits: dimer [Homo sapiens, Rattus norvegicus]
pH optimum: 7.5 [Rattus norvegicus]
Temperature range: 80 °C [Rattus norvegicus]
Thermal stability: 70 °C (activity remains unaffected from 0-50°C, 19.3% inactivation at 60°C, 33% inactivation at 70°C, complete lost of activity at 80°C) [Rattus norvegicus]
Stability: stable to heat [Rattus norvegicus]

Miyamoto, S.; Ogawa, H.; Shiraki, H.; Nakagawa, H. Guanine deaminase from rat brain. Purification, characteristics, and contribution to ammoniagenesis in the brain (1982), J. Biochem., 91, 167-176.
Organisms: Rattus norvegicus, Rattus norvegicus Wistar, Sus sp.
Protein: rat; Wistar strain [Rattus norvegicus]; Wistar strain [Rattus norvegicus Wistar]; pig [Sus sp.]
Natural substrates and products: guanine + H2O -> xanthine + NH3 [Rattus norvegicus, Sus sp., Rattus norvegicus Wistar]
Substrates and products: 8-azaguanine + H2O -> 8-azaxanthine + NH3 [Rattus norvegicus, Rattus norvegicus Wistar]
Activators (+): AMP (0.4 mM, residual enzyme activity 112%) [Rattus norvegicus]; ATP (0.4 mM, residual enzyme activity 104%) [Rattus norvegicus]; uric acid (0.4 mM, residual enzyme activity 105%) [Rattus norvegicus]; xanthine (0.4 mM, residual enzyme activity 110%) [Rattus norvegicus]; XMP (0.4 mM, residual enzyme activity 113%) [Rattus norvegicus]
Inhibitors (-): 5-aminoimidazole-4-carboxamide [Rattus norvegicus]; 5-aminoimidazole-4-carboxamide ribonucleoside (AICAR) [Rattus norvegicus]
KM: 0.011 mM for guanine [Sus sp.]; 0.17 mM for guanine [Rattus norvegicus]; 0.67 mM for 8-Azaguanine [Rattus norvegicus]
Specific activity: 13.7 µmol/min/mg (purified brain enzyme) [Rattus norvegicus]
Localisation: mitochondrion [Rattus norvegicus]
Source tissue: brain [Rattus norvegicus, Sus sp.]; liver [Rattus norvegicus]
Subunits: dimer (2 * 50000, SDS-PAGE) [Sus sp.]; dimer (2 * 52000, brain and liver enzymes, SDS-PAGE) [Rattus norvegicus]
Molecular weight: 50000 Da (2 * 50000, SDS-PAGE) [Sus sp.]; 52000 Da (2 * 52000, brain and liver enzymes, SDS-PAGE) [Rattus norvegicus]; 105000 Da (gel filtration) [Rattus norvegicus]; 108000 Da (gel filtration) [Rattus norvegicus]
pH optimum: 7.4-9.4 [Rattus norvegicus]
Storage: 0°C, 10 mM phosphate buffer, pH 7.0, 0.1 mM dithiothreitol, can be stored for more than 2 weeks without appreciable loss of activity [Rattus norvegicus]

Kuzmits, R.; Stemberger, H.; Muller, M.M. Guanase from human liver - purification and characterization (1980), Adv. Exp. Med. Biol., 122B, 183-188.
Organisms: Homo sapiens, Mus musculus, Rattus norvegicus
Protein: human [Homo sapiens]; mouse [Mus musculus]; rat [Rattus norvegicus]
Natural substrates and products: guanine + H2O => xanthine + NH3 [Mus musculus, Homo sapiens, Rattus norvegicus]
KM: 0.0026 mM for guanine (isoenzyme B) [Homo sapiens]; 0.0056 mM for guanine (isoenzyme A) [Homo sapiens]
Specific activity: 21.7 µmol/min/mg [Homo sapiens]
Localisation: cytosol [Homo sapiens]
Source tissue: adrenal gland [Homo sapiens]; brain [Homo sapiens]; brain (2 isoenzymes) [Mus musculus, Rattus norvegicus]; epididymis [Homo sapiens]; erythrocyte (2 isoenzymes) [Mus musculus, Rattus norvegicus]; gut [Homo sapiens]; heart [Homo sapiens]; kidney [Homo sapiens, Rattus norvegicus]; liver [Mus musculus, Homo sapiens]; liver (2 isoenzymes) [Rattus norvegicus]; lung [Homo sapiens, Rattus norvegicus]; muscle [Homo sapiens]; pancreas [Homo sapiens]; prostate gland [Homo sapiens]; spleen [Homo sapiens]; testis [Homo sapiens]; thyroid gland [Homo sapiens]
Molecular weight: 100000 Da (2 isoenzymes called A and B) [Homo sapiens]
pH optimum: 7.4 (isoenzyme A) [Homo sapiens]; 9 (isoenzyme B) [Homo sapiens]

Bergstrom, J.D.; Bieber, A.L. Characterization of purified guanine aminohydrolase (1979), Arch. Biochem. Biophys., 194, 107-116.
Organisms: Oryctolagus cuniculus
Protein: rabbit
Natural substrates and products: guanine + H2O -> xanthine + NH3
Substrates and products: 6-thioguanine + H2O -> 6-thioxanthine + NH3; 8-azaguanine + H2O -> 8-azaxanthine + NH3
Inhibitors (-): 3-Deazaguanine (competitive inhibitor); F- (inhibition decreases as pH increases, 50% activity was inhibited at pH 7.5, most of activity lost at pH 6.5); p-hydroxymercuribenzoate; Rose bengal (photo-oxidation, 0.00025% at acidic pH)
KM: 0.0038 mM for guanine; 0.23 mM for 8-Azaguanine
Source tissue: liver
Subunits: dimer (2 * 52000, brain and liver enzymes, SDS-PAGE); monomer (1 * 55000, gel filtration, SDS-PAGE)
Molecular weight: 52000 Da (2 * 52000, brain and liver enzymes, SDS-PAGE); 53020 Da (calculated from amino acid analysis); 55000 Da (1 * 55000, gel filtration, SDS-PAGE); 100000 Da; 110000 Da (liver, gel filtration); 207000 Da
pH optimum: 8
pH range: 5-10

Glantz, M.D.; Lewis, A.S. Guanine deaminase from rabbit liver (1978), Methods Enzymol., 51, 512-517.
Organisms: Oryctolagus cuniculus
Protein: rabbit
Natural substrates and products: guanine + H2O -> xanthine + NH3
Substrates and products: 6-thioguanine + H2O -> 6-thioxanthine + NH3; 8-azaguanine + H2O -> 8-azaxanthine + NH3
Inhibitors (-): 5-aminoimidazole-4-carboxamide; 5-aminoimidazole-4-carboxamide ribonucleoside; iodoacetic acid; p-hydroxymercuribenzoate; tetrahydrofolic acid (competitive inhibitor)
KM: 0.0125 mM for guanine (at pH 7); 0.333 mM for 8-Azaguanine (at pH 6); 0.8 mM for 6-thioguanine
Specific activity: 25.2 µmol/min/mg (liver enzyme)
Source tissue: liver
pH optimum: 6 (8-azaguanine as substrate); 6.8 (pH optimum is independent of the buffer system)
Thermal stability: 50 °C (relatively stable up to 50°C); 55 °C (loss of catalytic activity upon incubation for 20 min); 60 °C (30 min incubation, liver enzyme completely inactivated)
Stability: stabilized by 2-mercaptoethanol, labile to heat

Rossi, C.A.; Hakim, G.; Solaini, G. Purification and properties of pig brain guanine deaminase (1978), Biochim. Biophys. Acta, 526, 235-246.
Organisms: Mus musculus, Oryctolagus cuniculus, Ovis ammon, Platyrrhini, Rattus norvegicus, Sus sp.
Protein: mouse [Mus musculus]; rabbit [Oryctolagus cuniculus]; sheep [Ovis ammon]; rat [Rattus norvegicus]; pig [Sus sp.]
Natural substrates and products: guanine + H2O -> xanthine + NH3 [Mus musculus, Rattus norvegicus, Oryctolagus cuniculus, Platyrrhini, Ovis ammon, Sus sp.]
Substrates and products: 6-thioguanine + H2O -> 6-thioxanthine + NH3 [Oryctolagus cuniculus, Sus sp.]; 8-azaguanine + H2O -> 8-azaxanthine + NH3 [Sus sp.]; high specificity towards guanine, 2-amino-6-chloropurine, 8-bromoguanine, 7-methylguanine, thioguanine, guanosine, guanosine 5'-monophosphate, guanilic acid, adenosine and 2-aminopurine are no substrates [Sus sp.]
KM: 0.011 mM for guanine [Sus sp.]; 0.33 mM for 8-Azaguanine [Sus sp.]
Source tissue: brain [Mus musculus, Rattus norvegicus, Oryctolagus cuniculus, Sus sp.]; liver [Mus musculus, Rattus norvegicus, Oryctolagus cuniculus]
Subunits: dimer [Rattus norvegicus]; dimer (2 * 50000, SDS-PAGE) [Mus musculus, Oryctolagus cuniculus, Sus sp.]
Molecular weight: 50000 Da (2 * 50000, SDS-PAGE) [Mus musculus, Oryctolagus cuniculus, Sus sp.]; 55000 Da [Rattus norvegicus, Oryctolagus cuniculus]; 110000 Da [Rattus norvegicus, Oryctolagus cuniculus]; 110000 Da (brain, gel filtration) [Sus sp.]; 170000 Da [Oryctolagus cuniculus]; 207000 Da [Oryctolagus cuniculus]; 525000 Da [Oryctolagus cuniculus]
pH range: 5.5-10 [Sus sp.]
Storage: 4°C, 0.1 M phosphate buffer, 2 mM 2-mercaptoethanol, pH 7.5, stable for at least 3 months [Sus sp.]

Fogle, P.J.; Bieber, A.L. Purification of rabbit liver guanine aminohydrolase (1975), Prep. Biochem., 5, 59-77.
Organisms: Homo sapiens, Ophiodon elongatus, Oryctolagus cuniculus, Rattus norvegicus
Protein: human [Homo sapiens]; lingcod [Ophiodon elongatus]; rabbit [Oryctolagus cuniculus]; rat [Rattus norvegicus]
Natural substrates and products: guanine + H2O -> xanthine + NH3 [Homo sapiens, Rattus norvegicus, Oryctolagus cuniculus, Ophiodon elongatus]
Inhibitors (-): 5-aminoimidazole-4-carboxamide [Homo sapiens, Oryctolagus cuniculus, Rattus norvegicus]; 9-(p-aminoethoxyphenyl)guanine (strong inhibitor) [Oryctolagus cuniculus]
KM: 0.0056 mM for guanine [Homo sapiens]; 0.0056 mM for guanine (at pH 8) [Oryctolagus cuniculus]
Specific activity: 12.6 µmol/min/mg [Oryctolagus cuniculus]
Source tissue: brain [Homo sapiens, Rattus norvegicus, Oryctolagus cuniculus]; liver [Homo sapiens, Rattus norvegicus, Oryctolagus cuniculus]; muscle [Homo sapiens, Ophiodon elongatus]
Subunits: oligomer (1 * 26000 + 1 * 49000 + 1 * 77000, SDS-PAGE) [Oryctolagus cuniculus]
Molecular weight: 26000 Da (1 * 26000 + 1 * 49000 + 1 * 77000, SDS-PAGE) [Oryctolagus cuniculus]; 49000 Da (1 * 26000 + 1 * 49000 + 1 * 77000, SDS-PAGE) [Oryctolagus cuniculus]; 77000 Da (1 * 26000 + 1 * 49000 + 1 * 77000, SDS-PAGE) [Oryctolagus cuniculus]; 100000 Da (gel filtration, different molecular weight polymers of the enzyme) [Homo sapiens, Oryctolagus cuniculus]; 117000 Da (gel filtration, lower pH and lower ionic strength, 2 different polymers) [Oryctolagus cuniculus]; 207000 Da (2 forms of liver enzyme) [Oryctolagus cuniculus]; 265000 Da (gel filtration, lower pH and lower ionic strength, 2 different polymers) [Oryctolagus cuniculus]
pH optimum: 8 [Homo sapiens, Rattus norvegicus, Oryctolagus cuniculus]
pH range: 5.6-9.5 [Oryctolagus cuniculus]

Lewis, A.S.; Glantz, M.D. Rabbit liver guanine deaminase. Chemical, physical, and kinetic properties (1974), J. Biol. Chem., 249, 3862-3866.
Organisms: Oryctolagus cuniculus, Rattus norvegicus
Protein: rabbit [Oryctolagus cuniculus]; rat [Rattus norvegicus]
Natural substrates and products: guanine + H2O -> xanthine + NH3 [Rattus norvegicus, Oryctolagus cuniculus]
Substrates and products: 6-thioguanine + H2O -> 6-thioxanthine + NH3 [Oryctolagus cuniculus]; 8-azaguanine + H2O -> 8-azaxanthine + NH3 [Oryctolagus cuniculus]
Inhibitors (-): 5-aminoimidazole-4-carboxamide [Oryctolagus cuniculus, Rattus norvegicus]; 5-aminoimidazole-4-carboxamide ribonucleoside [Oryctolagus cuniculus, Rattus norvegicus]; iodoacetamide [Oryctolagus cuniculus]; iodoacetic acid [Oryctolagus cuniculus]; p-hydroxymercuribenzoate [Oryctolagus cuniculus, Rattus norvegicus]; tetrahydrofolic acid [Oryctolagus cuniculus]
KM: 0.0125 mM for guanine [Oryctolagus cuniculus]; 0.0182 mM for guanine (buffer with 50% D2O) [Oryctolagus cuniculus]; 0.025 mM for guanine (buffer with 100% D2O) [Oryctolagus cuniculus]; 0.333 mM for 8-Azaguanine (at pH 6) [Oryctolagus cuniculus]; 0.8 mM for 6-thioguanine [Oryctolagus cuniculus]
Specific activity: 25.2 µmol/min/mg (liver enzyme) [Oryctolagus cuniculus]
Source tissue: liver [Rattus norvegicus, Oryctolagus cuniculus]
Subunits: monomer [Rattus norvegicus]; monomer (1 * 55000, gel filtration, SDS-PAGE) [Oryctolagus cuniculus]
Molecular weight: 54000 Da (SDS-PAGE) [Oryctolagus cuniculus]; 55000 Da (liver, single polypeptide chain, gel filtration) [Rattus norvegicus, Oryctolagus cuniculus]; 56000 Da (liver enzyme, gel filtration) [Oryctolagus cuniculus]; 170000 Da [Oryctolagus cuniculus]; 525000 Da [Oryctolagus cuniculus]
pH optimum: 6 (8-azaguanine as substrate) [Oryctolagus cuniculus]; 6.8 (pH optimum is independent of the buffer system) [Oryctolagus cuniculus]; 7.7 [Oryctolagus cuniculus]; 8 [Rattus norvegicus, Oryctolagus cuniculus]
Temperature range: 20-50 °C (activation energy linear) [Oryctolagus cuniculus]
Thermal stability: 50 °C [Rattus norvegicus]; 50 °C (relatively stable up to 50°C) [Oryctolagus cuniculus]; 55 °C (42% loss of enzyme activity substained upon incubation for 25 min) [Oryctolagus cuniculus]; 55 °C (loss of catalytic activity upon incubation for 20 min) [Oryctolagus cuniculus]; 60 °C [Rattus norvegicus]; 60 °C (irreversible denaturation upon incubation for 25 min) [Oryctolagus cuniculus]
Stability: stabilized by 2-mercaptoethanol, labile to heat [Oryctolagus cuniculus]